MNXR133455: pantoate--beta-alanine ligase (AMP-forming)

Reaction: diphosphate + Pantoyl-beta-mercaptoethylamine + AMP = cysteamine + ATP + (R)-pantoate
Not balanced or not checked.
EC numbers: 6.3.2.1 (pantoate--beta-alanine ligase (AMP-forming))

The same reaction in each source database:
- SABIO-RK 7765: ATP + Cysteamine + (R)-Pantoate = Diphosphate + AMP + Pantoyl-beta-mercaptoethylamine
